MNXR102295: Oxysterol 7alpha-hydroxylase

Reaction: H(+) (MNXM1) + O2 (MNXM735438) + NADPH (MNXM738702) + 25-hydroxycholesterol (MNXM740834) = NADP(+) (MNXM5) + 7alpha,25-dihydroxycholesterol (MNXM730753) + H2O (WATER)
Mass and charge balanced.
EC numbers: 1.14.13.100 (Transferred entry: 1.14.14.29)

The same reaction in each source database:
- BiGG P4507B11r (Oxysterol 7alpha-hydroxylase): H2O H2O + Nicotinamide adenine dinucleotide phosphate + 7-alpha,25-Dihydroxycholesterol = H+ + Nicotinamide adenine dinucleotide phosphate - reduced + O2 O2 + 25-Hydroxycholesterol
- ModelSEED rxn04988 (cholest-5-ene-3beta,25-diol,NADPH:oxygen oxidoreductase(7alpha-hydroxylating); 25-hydroxycholesterol 7alpha-hydroxylase; 25-hydroxycholesterol 7alpha-monooxygenase; CYP7B1; CYP7B1 oxysterol 7alpha-hydroxylase; R07209; cholest-5-ene-3beta,25-diol,NADPH:oxygen; cholest-5-ene-3beta,25-diol,NADPH:oxygen oxidoreductase (7alpha-hydroxylating); oxidoreductase(7alpha-hydroxylating)): NADPH + O2 + H+ + 25-Hydroxycholesterol = H2O + NADP + 7alpha,25-Dihydroxycholesterol
- VMH P4507B11r: O2 + h + Nicotinamide adenine dinucleotide phosphate - reduced + 25-hydroxycholesterol => Water + Nicotinamide adenine dinucleotide phosphate + 7alpha,25-dihydroxycholesterol
